L-gulonate degradation in Streptomyces coelicolor A3(2)
Subsystem of Sco-GEM, a genome-scale metabolic model of Streptomyces coelicolor A3(2). It holds 1 reaction and 1 gene.
The model file names no subsystems; reactions are grouped by the subsystem or pathway that their identifiers have in BiGG, VMH, KEGG or MetaCyc, so a group may be only a fragment of its pathway.

reaction | equation | compartment | EC | gene rule | PMID
GUL5DH: L-gulonate 5-dehydrogenase | L-gulonate + NAD+ => FRUCTURONATE + H+ + NADH | cytoplasm | 1.1.1.380 | G_SCO1901 [SCO1901] | -